T-box(Ser) regulon
Lactobacillus salivarius subsp. salivarius UCC118, RegPrecise 3

Biological process: Amino acid metabolism
Effector: Ser-tRNA
Regulator family: RF00230
Regulog: T-box(Ser) - Lactobacillaceae
Regulator type: RNA regulatory element
Size: 1 genes in 1 operons
Method: comparative genomics reconstruction; positions are relative to the first gene's start codon

Regulated operons:
- serS. Element: AAACATCGGAGTTCG... at -250 (score 63.1). Genes: serS (LSL_0189): Seryl-tRNA synthetase (EC 6.1.1.11).
